2-Succinylbenzoyl-CoA <=> Spirodilactone + CoA
KEGG reaction R05455

Equation:
2-Succinylbenzoyl-CoA <=> Spirodilactone + CoA

Compounds:
CoA (C00010, C21H36N7O16P3S)
2-Succinylbenzoyl-CoA (C03160, C32H44N7O20P3S)
Spirodilactone (C06986, C11H8O4)

Substrate-product pairs:
CoA / 2-Succinylbenzoyl-CoA (RC00004)
2-Succinylbenzoyl-CoA / Spirodilactone (RC01922)

Pathways:
Ubiquinone and other terpenoid-quinone biosynthesis (map00130)

Comment:
spontaneous
